Organism: Homo sapiens
Source: CORUM
Cell line: 293T cells
Purification: coimmunoprecipitation; chromatography technology
Reference: PMID 16760425

Subunits (3):
- CALM1 (calmodulin 1): Calmodulin-1
- CCP110 (centriolar coiled-coil protein 110): Centriolar coiled-coil protein of 110 kDa
- CETN2 (centrin 2): Centrin-2

Complex: CALM1-CCP110-CETN2 complex
The authors believe that CCP110 forms very large complexes with centrin, CaM, and a cohort of uncharacterized proteins.
Synonyms: CAM-CP110-CETN complex
Functions: centrosome; centrosome cycle
